Organism: Homo sapiens

Regulation collected from pathway and interaction resources:
MLN (Promotilin) activates [this gene product] [CellPhoneDB, CellTalkDB, Fantom5, Guide2Pharma, HINT, HPMR, HPRD, KEGG, Ramilowski2015, SIGNOR, STRING, Wang, connectomeDB2020, iTALK, scConnect; PMID 10381885, 11259768, 11461914, 11781320, 12054506, 15677347, 16531413, 36921049]
GHRL (Appetite-regulating hormone) acts on [this gene product] [CellTalkDB, Cellinker, Fantom5, HPRD, Ramilowski2015, connectomeDB2020, iTALK; PMID 12606621]
Binding partners, no direction known: GPRASP1 [HPRD, InnateDB; PMID 15452121]

Intercellular roles and location: cell surface, extracellular, intracellular, plasma membrane, plasma membrane transmembrane, receptor, transmembrane

Target: MLNR
Identifier: O43193
Protein name: Motilin receptor